Organism: Homo sapiens

Receptors in cell-cell communication lists:
CFTR (Cystic fibrosis transmembrane conductance regulator): listed by MetaLinksDB; metabolite inhibition; score 700

Ligand: Taurolithocholic acid 3-sulfate